Relations of Homo sapiens keto-phenylpyruvate in HumanCyc, through Pathway Commons
The pairs below are inferred automatically from reactions and complexes. Any citations are for those, not for the pair itself.

keto-phenylpyruvate is produced from L-phenylalanine zwitterion [PMID 17356132].
keto-phenylpyruvate is used to produce (2-hydroxyphenyl)acetate; 2-oxoglutaramate; L-phenylalanine zwitterion; enol-phenylpyruvic acid.
keto-phenylpyruvate reacts with L-glutamine zwitterion.